Caption: Analysis of metabolic pathways associated with vascular tissue development. Analysis of DEGs related to starch and sucrose metabolic pathways (A). Analysis of DEGs associated with carbon metabolic pathways (B). Used to synthesize UDP-glucose, a substrate for cellulose synthesis. The three stages of root development after blueberry root pruning are presented in the heatmap, from left to right, CK-T1 (CK-7d), CK-T2 (CK-21d), CK-T3 (CK-42d), CT-T1 (CT4-7d), CT-T2 (CT4-21d), and CT-T3 (CT4-42d). The data presented in the heatmap is the average of three biological replicates. Enzyme reactions associated with gene expression involving each step are presented on the corresponding arrows, containing glucoside hydrolase (BGLU), sucrose invertase (INV), and granule-bound starch synthase (WAXY). The gene expressions involved were BGLU (Vadar_g18328, Vadar_g18327, Vadar_g39897, Vadar_g39093, Vadar_g228 and Vadar_g25404), INV (Vadar_g16537), and WAXY (Vadar_g15976). (B) Analysis of DEGs related to carbon metabolic pathways. The data presented in the heatmap are the average of three biological replicates. Enzyme reactions associated with gene expression involving each step are presented on the corresponding arrows, containing (Diphosphate-dependent phosphofructokinase, PFP), (Glyceraldehyde-3-phosphate dehydrogenase, GAPN), (Glyceraldehyde 3-phosphate dehydrogenase, GAPA), (Dihydrolipoyl dehydrogenase, DLD), and (Malate dehydrogenase, MDH2). The gene expressions involved were PFP (Vadar_g33626), GAPN (Vadar_g28061), GAPA (Vadar_g39062), DLD (Vadar_g11578), and MDH2 (Vadar_g46714). CK, non-root pruning; CT, root pruning
Paper: The Molecular Mechanism and Effects of Root Pruning Treatment on Blueberry Tree Growth. Liwei Chu, et al. Plants (Basel). 2025 Aug;14(15). PMC12348567, F5
Pathway figure: Analysis of metabolic pathways associated with vascular tissue development
